Reaction: (R)-pantoate [side 1] = (R)-pantoate [side 2]
Mass and charge balanced. Transport between compartments.

The same reaction in each source database:
- BiGG: (R)-Pantoate [mitochondrion] = (R)-Pantoate [cytosol]
- ModelSEED: Pantoate [inside] = Pantoate [outside]

Names: Pantothenate mitochondrial transport; pantothenate mitochondrial transport; PANTtm; pantothenate transport

Source identifiers: BiGG PANTtm, ModelSEED rxn09728
MetaNetX MNXR102346
